Type: complex
Organism: Homo sapiens

Targets:
- [this complex] up-regulates AP-2/clathrin vescicle (complex) (indirect). PMID 17522231
- [this complex] up-regulates Membrane_fusion (phenotype) (indirect). PMID 32231345, PMID 32221306
- [this complex] up-regulates Receptor_mediated_ endocytosis (phenotype) (indirect). PMID 32221306

Regulator: CoV2 Spike protein-ACE2
Identifier: SIGNOR-C254
Members: S, ACE2